A compound

Properties:
Formula: C20H32O4
Exact mass: 336.2301
Mol weight: 336.46

Reactions:
this compound <=> (13E)-(15S)-15-Hydroxy-9-oxoprosta-11,13-dienoate (R04565, EC 5.3.3.9)

Classification:
Compounds with biological roles > Lipids > Eicosanoids > Prostaglandins
Lipids > FA  Fatty acyls > FA03 Eicosanoids > FA0301 Prostaglandins

Name of this compound: (13E)-(15S)-15-Hydroxy-9-oxoprosta-10,13-dienoate
KEGG compound C04685
Also called: Prostaglandin A1; PGA1

Cross-references:
CAS: 14152-28-4
PubChem: 7266
ChEBI: 15545
LIPIDMAPS: LMFA03010005
PDB-CCD: 8PG[PDBj] RPG[PDBj]
NIKKAJI: J15.628K
